Curated chemical-gene interactions, Comparative Toxicogenomics Database
Organism: Mus musculus

Effects on cell and tissue processes:
- [Arsenic affects peptide metabolic process] which results in decreased abundance of the compound, in Serum (PMID 37888683)
- GW 4064 inhibits the reaction [[Arsenic affects peptide metabolic process] which results in decreased abundance of the compound], in Serum (PMID 37888683)

Compound: gamma-glutamylglutamine (MeSH C047442)
